Colforsin
Chilo suppressalis, Comparative Toxicogenomics Database, MeSH D005576

Interactions in context:
- [Clonidine results in increased activity of TYRR protein] inhibits the reaction [Colforsin results in increased abundance of Cyclic AMP] (PMID 23129510)
- [Tyramine results in increased activity of TYRR protein] inhibits the reaction [Colforsin results in increased abundance of Cyclic AMP] (PMID 23129510)
